CD44+CD74
Organism: Homo sapiens
Identifier: complex of P04233_P16070

Regulation collected from pathway and interaction resources:
MIF (Macrophage migration inhibitory factor) acts on CD44+CD74 [CellChatDB, Cellinker; PMID 26175090, 29637711]

Intercellular roles and location: adhesion, cell adhesion, cell surface, intracellular, plasma membrane, plasma membrane transmembrane, receptor, secreted, transmembrane